MNXR159584: Uptake of acetaminophen-mercapturate-conjugate by the hepatocytes

Reaction: H(+) [side 1] + ADP [side 1] + Acetaminophen-mercapturate-conjugate/N-acetyl-cysteine-acetaminophen [side 1] + phosphate [side 1] = ATP [side 1] + Acetaminophen-mercapturate-conjugate/N-acetyl-cysteine-acetaminophen [side 2] + H2O [side 1]
Mass and charge balanced. Transport between compartments.

The same reaction in each source database:
- BiGG MERACMPthc (Uptake of acetaminophen-mercapturate-conjugate by the hepatocytes): ADP C10H12N5O10P2 [cytosol] + H+ [cytosol] + Phosphate [cytosol] + Acetaminophen-mercapturate-conjugate/N-acetyl-cysteine-acetaminophen [cytosol] = ATP C10H12N5O13P3 [cytosol] + H2O H2O [cytosol] + Acetaminophen-mercapturate-conjugate/N-acetyl-cysteine-acetaminophen [extracellular]
- VMH MERACMPthc: Water [cytosol] + ATP [cytosol] + acetaminophen-mercapturate-conjugate/N-acetyl-cysteine-acetaminophen [extracellular] => h [cytosol] + ADP [cytosol] + hydrogenphosphate [cytosol] + acetaminophen-mercapturate-conjugate/N-acetyl-cysteine-acetaminophen [cytosol]
